Compound: 3-Dimethylallyl-4-hydroxybenzaldehyde
KEGG compound C12459

Properties
Formula: C12H14O2
Exact mass: 190.0994
Mol weight: 190.24

Reactions
3-Dimethylallyl-beta-hydroxy-L-tyrosyl-[pcp] <=> 3-Dimethylallyl-4-hydroxybenzaldehyde (R06761)
3-Dimethylallyl-4-hydroxyphenylpyruvate <=> 3-Dimethylallyl-4-hydroxybenzaldehyde (R06762)
3-Dimethylallyl-4-hydroxybenzaldehyde <=> 3-Dimethylallyl-4-hydroxybenzoate (R06763)

Pathways
Novobiocin biosynthesis (map00401)
Biosynthesis of secondary metabolites (map01110)

Cross-references
PubChem: 582849
NIKKAJI: J1.891.160D
